MNXR182460: 4,4-dimethyl-5alpha-cholesta-8-en-3-beta-ol 4-monooxygenase

Reaction: 2 H(+) + 4,4-dimethyl-5alpha-cholest-8-en-3beta-ol + 3 O2 + 3 NADPH = 3 NADP(+) + 4alpha-carboxy-4beta-methyl-5alpha-cholest-8-en-3beta-ol + 4 H2O
Mass and charge balanced.
Compounds:
- H(+) (MNXM1; mnx:PROTON), H, charge 1, SMILES [H+]
- 4,4-dimethyl-5alpha-cholest-8-en-3beta-ol (MNXM5534; chebi:87044), C29H50O, charge 0, SMILES CC(C)CCC[C@@H](C)[C@H]1CC[C@H]2C3=C(CC[C@]12C)[C@@]1(C)CC[C@H](O)C(C)(C)[C@@H]1CC3
- O2 (MNXM735438; chebi:15379), O2, charge 0, SMILES O=O
- NADPH (MNXM738702; chebi:57783), C21H26N7O17P3, charge -4, SMILES NC(=O)C1=CN([C@@H]2O[C@H](COP(=O)([O-])OP(=O)([O-])OC[C@H]3O[C@@H](N4C=NC5=C4N=CN=C5N)[C@H](OP(=O)([O-])[O-])[C@@H]3O)[C@@H](O)[C@H]2O)C=CC1
- NADP(+) (MNXM5; chebi:58349), C21H25N7O17P3, charge -3, SMILES NC(=O)C1=CC=C[N+]([C@@H]2O[C@H](COP(=O)([O-])OP(=O)([O-])OC[C@H]3O[C@@H](N4C=NC5=C4N=CN=C5N)[C@H](OP(=O)([O-])[O-])[C@@H]3O)[C@@H](O)[C@H]2O)=C1
- 4alpha-carboxy-4beta-methyl-5alpha-cholest-8-en-3beta-ol (MNXM726067; chebi:87047), C29H47O3, charge -1, SMILES CC(C)CCC[C@@H](C)[C@H]1CC[C@H]2C3=C(CC[C@]12C)[C@@]1(C)CC[C@H](O)[C@@](C)(C(=O)[O-])[C@@H]1CC3
- H2O (WATER; mnx:WATER), H2O, charge 0, SMILES [H]O[H]
EC numbers: 1.14.13.72 (Transferred entry: 1.14.18.9)

The same reaction in each source database:
- ModelSEED rxn37755 (4,4-dimethyl-5alpha-cholesta-8-en-3-beta-ol 4-monooxygenase; RXN-13711.c.araexp.NADP_NADPH): 3 NADPH + 3 O2 + 2 H+ + 4,4-Dimethyl-5alpha-cholesta-8-en-3beta-ol = 4 H2O + 3 NADP + 4alpha-carboxy-4beta-methyl-5alpha-cholesta-8-en-3beta-ol
